MNXR164273: corrinoid adenosyltransferase

Reaction: 2 adenosylcob(III)alamin + 2 triphosphate + an oxidized flavin = 2 Vitamin B12r + 2 ATP + a reduced flavin
Not balanced or not checked.
Compounds:
- adenosylcob(III)alamin (MNXM1104551; chebi:18408), C72H100CoN18O17P, charge 0, SMILES CC1=CC2=C(C=C1C)[N+]1=CN2[C@H]2O[C@H](CO)[C@@H](OP(=O)([O-])O[C@H](C)CNC(=O)CC[C@@]3(C)C4=C(C)C5=[N+]6C(=CC7=[N+]8C(=C(C)C9=[N+]%10[C@@](C)([C@@H]([C@@H]3CC(N)=O)N4[Co-3]168%10C[C@H]1O[C@@H](N3C=NC4=C3N=CN=C4N)[C@H](O)[C@@H]1O)[C@@](C)(CC(N)=O)[C@@H]9CCC(N)=O)[C@@](C)(CC(N)=O)[C@@H]7CCC(N)=O)C(C)(C)[C@@H]5CCC(N)=O)[C@H]2O
- triphosphate (MNXM332; chebi:18036), O10P3, charge -5, SMILES O=P([O-])([O-])OP(=O)([O-])OP(=O)([O-])[O-]
- an oxidized flavin (MNXM729100; chebi:60531), C12H8N4O2*, charge -1, SMILES [*]N1C2=CC(C)=C(C)C=C2N=C2C(=O)[N-]C(=O)N=C21
- Vitamin B12r (MNXM1104738; seedM:cpd00423), C62H87CoN13O14P, charge -1, SMILES CC1=C(C)C=C2C(=C1)N1C=[N+]2[C@H]2O[C@H](CO)[C@@H](OP(=O)([O-])O[C@H](C)CNC(=O)CC[C@@]3(C)C4=C(C)C5=[N+]6C(=CC7=C(CCC(N)=O)[C@](C)(CC(N)=O)C8=C(C)C9=[N+]%10[C@@](C)([C@@H]([C@@H]3CC(N)=O)N4[Co-3]16%10N78)[C@@](C)(CC(N)=O)[C@@H]9CCC(N)=O)C(C)(C)[C@@H]5CCC(N)=O)[C@H]2O
- ATP (MNXM3; chebi:30616), C10H12N5O13P3, charge -4, SMILES NC1=NC=NC2=C1N=CN2[C@@H]1O[C@H](COP(=O)([O-])OP(=O)([O-])OP(=O)([O-])[O-])[C@@H](O)[C@H]1O
- a reduced flavin (MNXM728238; chebi:62787), C12H11N4O2*, charge 0, SMILES [*]N1C2=CC(C)=C(C)C=C2NC2=C1NC(=O)NC2=O
EC numbers: 2.5.1.17 (corrinoid adenosyltransferase)

The same reaction in each source database:
- MetaCyc RXN-19335: 2 ATP + 2 cob(II)alamin + a [reduced flavoprotein] => 2 adenosylcobalamin + 2 triphosphate + an [oxidized flavoprotein]
